Enzyme: undecaprenyl phosphate N,N'-diacetylbacillosamine 1-phosphate transferase
EC 2.7.8.36
Class: Transferases > Transferring phosphorus-containing groups > Transferases for other substituted phosphate groups
Systematic name: UDP-N,N'-diacetylbacillosamine:tritrans,heptacis-undecaprenyl-phosphate N,N'-diacetylbacillosamine transferase
Also called: PglC

## Reaction
UDP-N,N'-diacetylbacillosamine + tritrans,heptacis-undecaprenyl phosphate = UMP + N,N'-diacetyl-alpha-D-bacillosaminyl-diphospho-tritrans,heptacis-undecaprenol

## Reactions in KEGG
UDP-N,N'-diacetylbacillosamine + tritrans,heptacis-Undecaprenyl phosphate <=> UMP + N,N'-Diacetyl-alpha-D-bacillosaminyldiphospho-tritrans,heptacis-undecaprenol (R10184)

## Substrates
UDP-N,N'-diacetylbacillosamine; tritrans,heptacis-undecaprenyl phosphate

## Products
UMP; N,N'-diacetyl-alpha-D-bacillosaminyl-diphospho-tritrans,heptacis-undecaprenol

## Comment
Isolated from Campylobacter jejuni. Part of a bacterial N-linked glycosylation pathway.

## Orthologs
undecaprenyl phosphate N,N'-diacetylbacillosamine 1-phosphate transferase (pglC, K15915)

## History
EC 2.7.8.36 created 2012

## References
Glover KJ et al. Direct biochemical evidence for the utilization of UDP-bacillosamine by PglC, an  essential glycosyl-1-phosphate transferase in the Campylobacter jejuni N-linked glycosylation pathway. Biochemistry 45:5343-50 (2006) PMID:16618123
